Reaction: anthraniloyl-CoA + 2 H(+) + O2 + 2 NADPH = 2 NADP(+) + 2-amino-5-oxocyclohex-1-enecarbonyl-CoA + H2O
Mass and charge balanced.

The same reaction in each source database:
- KEGG: Anthraniloyl-CoA + Oxygen + 2 NADPH + 2 H+ <=> 2-Amino-5-oxocyclohex-1-enecarbonyl-CoA + H2O + 2 NADP+
- Rhea: anthraniloyl-CoA + 2 NADPH + O2 + 2 H(+) = 2-amino-5-oxocyclohex-1-enecarbonyl-CoA + 2 NADP(+) + H2O
- ModelSEED: 2 NADPH + O2 + 2 H+ + Anthranilyl-CoA = H2O + 2 NADP + 2-Amino-5-oxo-cyclohex-1-enecarboxy-CoA

Names: anthranilyl-CoA,NADH:oxygen oxidoreductase (de-aromatizing); 2-aminobenzoyl-CoA monooxygenase/reductase; 2-aminobenzoyl-CoA,NAD(P)H:oxygen oxidoreductase (de-aromatizing); R03999; anthraniloyl coenzyme A reductase; anthraniloyl-CoA monooxygenase
EC numbers: 1.14.13.40 (anthraniloyl-CoA monooxygenase)
Source identifiers: KEGG R03999, Rhea 15993, ModelSEED rxn02809
MetaNetX MNXR108579
